# transmembrane protein 79
KEGG ortholog K28333
Symbol: TMEM79

Pathways:
* Cornified envelope formation (map04382)

Genes in model organisms:
* Homo sapiens (human): TMEM79
